HRG: pathway-derived functional interactions
Reactome functional interaction network. Organism: Homo sapiens.

- HRG is acted on by [catalysis] PLAU, PLAUR.
- HRG is functionally linked, without direction, to [same complex, shared input] PLG.